Caption: Major metabolic pathways of potato under different fertilizer application rates. (A) Contribution of DEGs and DAMs to flavones in potatoes under difference planting conditions; (B) Contribution of DEGs and DAMs to flavones in potatoes under difference planting conditions. 1 means A1B1, 2 means A2B1, 3 means A3B1. Square represents gene expression, circle represents metabolite abundance
Paper: Integrated transcriptomic and metabolomic analyses reveal optimized cultivation strategies for purple potatoes (Solanum tuberosum L.). Weiran Zhong, et al. Front Plant Sci. 2025 Dec 01;16(NA). PMC12703367, F4
Pathway figure: Major metabolic pathways of potato under different fertilizer application rates
